Lymphotoxin Signaling in Immune Homeostasis and the Control of Microorganisms
Lymphotoxin Signaling in Immune Homeostasis and the Control of Microorganisms. Vaibhav Upadhyay, et al. Nat Rev Immunol. ;13(4):270-279. PMC3900493, F2

The lymphotoxin (LT) pathway organizes multicellular interactions in the lymph node. B cell-derived LTα1β2 is recognized by the LTβ receptor (LTβR), which is expressed on follicular dendritic cells (FDCs), and this interaction promotes the secretion of chemokines that recruit antigen presenting dendritic cells (DCs) and CD4+ T cells to facilitate the development of T helper cell responses,. In the germinal centre, miR-155 expression in B cells maintains LT expression. Ligation of inducible T cell co-stimulator (ICOS) on T cells to ICOS ligand (ICOSL) on B cells and the CD40–CD40 ligand (CD40L) interaction are also essential for the upregulation of LT on B cells that enables a germinal centre response ,. CXCL13, CXC chemokine ligand 13; CXCR5, CXC chemokine receptor 5; TCR, T cell receptor.

Automatic matches of the figure's words to Homo sapiens gene names (unchecked): LTA, LTBR, LTB, CD40, CXCR5, ICOS, CD4
